MNXR202397: (S)-tetrahydroprotoberberine N-methyltransferase

Reaction: S-adenosyl-L-homocysteine (MNXM1102167) + an (S)-cis-N-methyl-7,8,13,14-tetrahydroprotoberberine (MNXM1561256) = S-adenosyl-L-methionine (MNXM1363767) + an (S)-7,8,13,14-tetrahydroprotoberberine (MNXM1561255)
Mass and charge balanced.
Compounds:
- S-adenosyl-L-homocysteine (MNXM1102167; chebi:57856), C14H20N6O5S, charge 0, SMILES NC1=NC=NC2=C1N=CN2[C@@H]1O[C@H](CSCC[C@H]([NH3+])C(=O)[O-])[C@@H](O)[C@H]1O
- an (S)-cis-N-methyl-7,8,13,14-tetrahydroprotoberberine (MNXM1561256; chebi:194529), C18H16NO4*4, charge 1, SMILES [*]OC1=CC2=C(C=C1O[*])[C@@H]1CC3=CC=C(O[*])C(O[*])=C3C[N@+]1(C)CC2
- S-adenosyl-L-methionine (MNXM1363767; chebi:59789), C15H23N6O5S, charge 1, SMILES C[S+](CC[C@H]([NH3+])C(=O)[O-])C[C@H]1O[C@@H](N2C=NC3=C2N=CN=C3N)[C@H](O)[C@@H]1O
- an (S)-7,8,13,14-tetrahydroprotoberberine (MNXM1561255; chebi:194528), C17H13NO4*4, charge 0, SMILES [*]OC1=CC2=C(C=C1O[*])[C@@H]1CC3=CC=C(O[*])C(O[*])=C3CN1CC2
EC numbers: 2.1.1.122 ((S)-tetrahydroprotoberberine N-methyltransferase)

The same reaction in each source database:
- Rhea 76067: an (S)-7,8,13,14-tetrahydroprotoberberine + S-adenosyl-L-methionine = an (S)-cis-N-methyl-7,8,13,14-tetrahydroprotoberberine + S-adenosyl-L-homocysteine
